Reaction: NADH (MNXM10) + octacosanoic acid (MNXM62506) = 16,19-octacosadienal (MNXM33509) + NAD(+) (MNXM8) + H2O (WATER)
Not balanced or not checked.
Compounds:
- NADH (MNXM10; chebi:57945), C21H27N7O14P2, charge -2, SMILES NC(=O)C1=CN([C@@H]2O[C@H](COP(=O)([O-])OP(=O)([O-])OC[C@H]3O[C@@H](N4C=NC5=C4N=CN=C5N)[C@H](O)[C@@H]3O)[C@@H](O)[C@H]2O)C=CC1
- octacosanoic acid (MNXM62506; chebi:31001), C28H56O2, charge 0, SMILES CCCCCCCCCCCCCCCCCCCCCCCCCCCC(=O)O
- 16,19-octacosadienal (MNXM33509; metacycM:CPD-8468), C28H52O, charge 0, SMILES CCCCCCCC/C=C/C/C=C/CCCCCCCCCCCCCCC=O
- NAD(+) (MNXM8; chebi:57540), C21H26N7O14P2, charge -1, SMILES NC(=O)C1=CC=C[N+]([C@@H]2O[C@H](COP(=O)([O-])OP(=O)([O-])OC[C@H]3O[C@@H](N4C=NC5=C4N=CN=C5N)[C@H](O)[C@@H]3O)[C@@H](O)[C@H]2O)=C1
- H2O (WATER; mnx:WATER), H2O, charge 0, SMILES [H]O[H]

The same reaction in each source database:
- ModelSEED: H2O + NAD + 2 H+ + 16,19-octacosadienal = NADH + montanate

Names: aldehyde dehydrogenase [NAD(P)+]; ALDEHYDE-DEHYDROGENASE-NADORNOP+-RXN.c.metaexp.CPD-7833_CPD-8468_NAD_NADH; ALDH; aldehyde:NAD(P)+ oxidoreductase; aldehyde dehydrogenase [NAD(P)(+)]
EC numbers: 1.2.1.5 (aldehyde dehydrogenase [NAD(P)(+)])
Source identifiers: ModelSEED rxn36530
MetaNetX MNXR181844
